Fe-Mo cofactor biosynthesis in Rhizobium meliloti (strain 1021) (Ensifer meliloti) (Sinorhizobium meliloti)

Class: Cofactor biosynthesis

Member: FeMo cofactor biosynthesis protein NifB, gene nifB (RA0442), UniProt P09824, EC 4.-.-.-
  Cofactors: [4Fe-4S] cluster
  Function: Involved in the biosynthesis of the iron-molybdenum cofactor (FeMo-co or M-cluster) found in the dinitrogenase enzyme of the nitrogenase complex in nitrogen-fixing microorganisms. NifB catalyzes the crucial step of radical SAM-dependent carbide insertion that occurs concomitant with the insertion of a 9th sulfur and the rearrangement/coupling of two [4Fe-4S] clusters into a [8Fe-9S-C] cluster, the precursor to the M-cluster.
  Evidence for the pathway: by similarity
Member: Nitrogenase iron-molybdenum cofactor biosynthesis protein NifE, gene nifE (RA0452), UniProt Q92ZL2
  Function: This protein may play a role in the biosynthesis of the prosthetic group of nitrogenase (FeMo cofactor).
Member: Nitrogenase iron-molybdenum cofactor biosynthesis protein NifN, gene nifN (RA0478), UniProt P12781
  Function: This protein may play a role in the biosynthesis of the prosthetic group of nitrogenase (FeMo cofactor).
